SP5: pathway-derived functional interactions
Reactome functional interaction network. Organism: Homo sapiens.

- SP5 is acted on by [expression control] CEBPB, E2F6, EP300, FOXA1, FOXA2, GATA1, GATA2, HNF4A, HNF4G, JUND, MAFF, MAFK, MAX, RXRA, SIRT6, TAL1, TCF7L2, TRIM28, YY1, ZBTB33.